A drug

## Properties
Formula: C3HF7
Exact mass: 169.9966
Mol weight: 170.0289

## Efficacy
Pharmaceutic aid (aerosol propellant)

The drug described above: Apaflurane (INN/BAN)
KEGG drug D10216
Also called: 1,1,1,2,3,3,3-Heptafluoropropane

## Cross-references
CAS: 431-89-0
PubChem: 163312247
ChEMBL: CHEMBL2104472
